multiple organisms: enzymatic reactions outside pathways, no EC number (part 1 of 5)

Source: MetaCyc

Reactions (part 1 of 5):
- kanamycin B + (O-carbamoyl)adenylate <=> 6''-O-carbamoylkanamycin B + AMP + H+ (RXN-14553)
   enzyme: kanamycin B 6''-carbamoyltransferase [Streptoalloteichus tenebrarius], encoded by tobZ (Q70IY1)
- lanosterol + 2 reduced ferredoxin [iron-sulfur] cluster + oxygen + 2 H+ => 30-hydroxylanosterol + 2 oxidized ferredoxin [iron-sulfur] cluster + H2O (RXN-20127)
   enzyme: enzyme [Methylococcus capsulatus], encoded by cyp51 (Q603T8)
- S-fenclorimyl-L-cysteine => 2-aminoprop-2-enoate + 6-chloro-2-phenyl-4-sulfanylpyrimidine (RXN-19584)
   enzyme: Cystathionine beta-lyase, chloroplastic [Arabidopsis thaliana], encoded by CBL1 (At3g57050)
- O-phospho-L-tyrosine + H2O => L-tyrosine + phosphate (RXN-14534)
   enzyme: O-phospho-L-tyrosine phosphatase [Escherichia coli], encoded by aphA (b4055); located in periplasm (sensu Gram-negative Bacteria)
- a [histone H3] N6-methyl-L-lysine-9 + 2-oxoglutarate + oxygen => a [histone H3]-L-lysine-9 + formaldehyde + succinate + CO2 (RXN-20635)
   enzyme: [histone H3]-N6-methyl-L-lysine-9 demethylase [Homo sapiens], encoded by KDM7C (O75151); cofactors: Fe2+; located in nucleolus, nucleus
   enzyme: [histone H3]-N6-methyl-L-lysine-9 demethylase [Homo sapiens], encoded by KDM7B (Q9UPP1); cofactors: Fe2+; located in nuclear membrane, nucleolus, nucleus
- 5'-phospho-ribonucleotide-[tRNAHis] + ATP + H+ => 5'-(5'-diphosphoadenosine)-ribonucleotide-[tRNAHis] + diphosphate (RXN-12503)
   enzyme: tRNAHis adenylyltransferase [Saccharomyces cerevisiae], encoded by THG1 (YGR024C); cofactors: Mg2+
- γ-glutamyl-p-nitroanilide + glycyl-glycine => 4-nitroaniline + γ-L-glutamyl-glycylglycine (RXN-18093)
   enzyme: γ-glutamyltranspeptidase, gene not recorded (protein glutathione hydrolase, large subunit + glutathione hydrolase, small subunit)
   enzyme: enzyme [Escherichia coli], encoded by ggt
- glutathione + thiosulfate => S-sulfanylglutathione + sulfite + H+ (RXN-19033)
   enzyme: Thiosulfate:glutathione sulfurtransferase [Saccharomyces cerevisiae], encoded by RDL1 (YOR285W); located in mitochondrion
   enzyme: Thiosulfate:glutathione sulfurtransferase [Homo sapiens], encoded by TSTD1 (Q8NFU3); located in extracellular space, mitochondrial inner membrane, mitochondrion, mitochondrial lumen
- S-adenosyl-L-methionine + a [histone H3] N6,N6-dimethyl-L-lysine-36 => S-adenosyl-L-homocysteine + a [histone H3] N6,N6,N6-trimethyl-L-lysine-36 + H+ (EC 2.1.1.358; RXN-20613)
   enzyme: [histone-H3]-lysine-36 N-methyltransferase [Homo sapiens], encoded by KMT3A (HSPC069); located in nucleus
- 1-aminoethenylphosphonate <=> hydrogen ethanimidoylphosphonate (RXN-21173)
   enzyme: enzyme [Streptomyces luridus], encoded by dhpH (D7PC20)
- hydroxyquinol + oxygen => 3-hydroxy-cis,cis-muconate + 2 H+ (RXN-17556)
   enzyme: enzyme [Burkholderia phenoliruptrix], encoded by tftH (Q45076)
   enzyme: enzyme, encoded by pnpC (C6FI44)
   enzyme: Hydroxyquinol 1,2-dioxygenase [Rhodococcus opacus], encoded by npcC (Q6F4M7)
   enzyme: enzyme [Rhodococcus jostii], encoded by tsdC (Q0SFL8)
   enzyme: Hydroxyquinol 1,2-dioxygenase [Rhizobium sp. MTP-10005], encoded by graB (A1IIX3)
   enzyme: Hydroxyquinol 1,2-dioxygenase [Corynebacterium glutamicum], encoded by Cgl1160, Cgl3056
- [protein]-Nω,Nω-dimethyl-L-arginine + oxygen + 2-oxoglutarate => [protein]-Nω-methyl-L-arginine + succinate + CO2 + formaldehyde (RXN-20593)
   enzyme: Lysine-specific demethylase 3A [Homo sapiens], encoded by KDM3A (Q9Y4C1); located in cytoplasm, nuclear lumen, nucleus
   enzyme: Lysine-specific demethylase 4A [Homo sapiens], encoded by KDM4A (O75164); located in cytosol, cytoplasm, nucleus, nucleolus
   enzyme: Lysine-specific demethylase 5C [Homo sapiens], encoded by KDM5C (P41229); located in cytosol, nuclear lumen, nucleus
   enzyme: Lysine-specific demethylase 6B [Homo sapiens], encoded by KDM6B (O15054); located in nucleus
- 4α-hydroxymethyl-stigmasta-7,24(24^1)-dien-3β-ol + 2 ferrocytochrome b5 + oxygen + 2 H+ => 4α-formyl-stigmasta-7,24(24^1)-dien-3β-ol + 2 ferricytochrome b5 + 2 H2O (EC 1.14.13; RXN-11936)
   enzyme: Methylsterol monooxygenase 2-1 [Arabidopsis thaliana], encoded by SMO2-1 (At2g29390)
   enzyme: Methylsterol monooxygenase 2-2 [Arabidopsis thaliana], encoded by SMO2-2 (At1g07420)
- echinenone + oxygen + a reduced unknown electron carrier => 4'-hydroxyechinenone + H2O + an oxidized unknown electron carrier (RXN-18964)
   enzyme: enzyme [Nostoc punctiforme], encoded by crtW38, crtW148 (B2IZ40)
   enzyme: Zeaxanthin 4-ketolase [Chlamydomonas reinhardtii], encoded by BKT (CHLREDRAFT_185186)
   enzyme: enzyme [Xanthophyllomyces dendrorhous], encoded by crtS (Q3HR17)
   enzyme: Beta-carotene ketolase [Haematococcus pluvialis], encoded by bkt2 (Q39982)
   enzyme: enzyme [Haematococcus pluvialis], encoded by bkt1 (O23973)
- 4,6-pyr-α-D-Gal-(1→4)-β-D-GlcA-(1→3)-2-O-Ac-α-D-Gal-(1→3)-α-L-Fuc-(1→4)-3-O-Ac-α-L-Fuc-(1→3)-α-D-Glc-PP-Und + core oligosaccharide-lipid A (E. coli K-12 core type) (no GlcNAc) => E. coli MLPS + di-trans,octa-cis-undecaprenyl diphosphate + H+ (EC 2.4.99.26; RXN0-5294)
   enzyme: M-antigen ligase [Escherichia coli], encoded by waaL (b3622); located in inner membrane (sensu Gram-negative Bacteria)
- S-adenosyl-L-methionine + a bacteriochlorophyllide c + H2O => a 71-hydroxybacteriochlorophyllide c + 5'-deoxyadenosine + L-methionine + H+ (RXN-17454)
   enzyme: Bacteriochlorophyllide c C-7(1)-hydroxylase [Chlorobaculum limnaeum], encoded by bciD (BIU88_11010)
- S-adenosyl-L-methionine + a 2-[(3S)-3-carboxy-3-(methylammonio)propyl]-L-histidine-[translation elongation factor 2] => a 2-[(3S)-3-carboxy-3-(dimethylammonio)propyl]-L-histidine-[translation elongation factor 2] + S-adenosyl-L-homocysteine + H+ (EC 2.1.1.98; RXN-11374)
   enzyme: Diphthine synthase [Pyrococcus horikoshii], encoded by dph5 (PH0725)
- cobyrinate + L-glutamine + ATP + H2O => cob(II)yrinate c-monoamide + L-glutamate + ADP + phosphate + H+ (RXN-14256)
   enzyme: Cobyrinate a,c-diamide synthase [Salmonella enterica], encoded by cbiA (STM2035)
- dADP + H2O => dAMP + phosphate + H+ (RXN-14215)
   enzyme: Putative 8-oxo-dGTP diphosphatase YtkD [Bacillus subtilis], encoded by ytkD (BSU30630)
- myxocoxanthin + oxygen + a reduced unknown electron carrier => hydroxydeoxyflexixanthin + H2O + an oxidized unknown electron carrier (RXN-19180)
   enzyme: enzyme [Algoriphagus sp. KK10202C], encoded by crtW (Q15I90)
- arachidate + ATP + H+ <=> (arachidoyl)adenylate + diphosphate (RXN-17218)
   enzyme: Long-chain-fatty-acid--AMP ligase FadD26 [Mycobacterium bovis], encoded by fadD26 (BQ2027_MB2955)
- arachidonate + 2 oxygen => prostaglandin G2 (RXN-16678)
   enzyme: Prostaglandin G/H synthase 2 [Homo sapiens], encoded by PTGS2 (P35354); located in membrane, cytoplasm
   enzyme: Prostaglandin G/H synthase 1 [Homo sapiens], encoded by PTGS1 (P23219); located in membrane
- D-threo-isocitrate + NADP+ <=> oxalosuccinate + NADPH + H+ (EC 1.1.1; RXN-9951)
   enzyme: NADP-dependent isocitrate dehydrogenase [Saccharomyces cerevisiae], encoded by IDP2 (YLR174W)
   enzyme: oxalosuccinate reductase [Homo sapiens], encoded by IDH1 (O75874), IDH2 (P48735)
- 5-nitro benzisoxazole => 2-cyano-4-nitrophenol (RXN0-7143)
   enzyme: Kemp eliminase [Escherichia coli], encoded by pdxI (b1406); activated by NAD+; located in cytosol
- S-adenosyl-L-methionine + tricin => H+ + S-adenosyl-L-homocysteine + 3',4',5'-O-trimethyltricetin (EC 2.1.1.169; RXN-11584)
   enzyme: flavonoid O-methyltransferase [Triticum aestivum], encoded by OMT2 (Q38J50)
- 3-hydroxy-cis,cis-muconate <=> 2-maleylacetate (RXN-9922)
   enzyme: enzyme [Burkholderia phenoliruptrix], encoded by tftH (Q45076)
   enzyme: enzyme, encoded by pnpC (C6FI44)
   enzyme: Hydroxyquinol 1,2-dioxygenase [Rhodococcus opacus], encoded by npcC (Q6F4M7)
   enzyme: enzyme [Rhodococcus jostii], encoded by tsdC (Q0SFL8)
   enzyme: Hydroxyquinol 1,2-dioxygenase [Rhizobium sp. MTP-10005], encoded by graB (A1IIX3)
   enzyme: Hydroxyquinol 1,2-dioxygenase [Corynebacterium glutamicum], encoded by Cgl1160, Cgl3056
- m7GTP + H2O => N7-methylguanosine 5'-phosphate + diphosphate + H+ (RXN0-7079)
   enzyme: m7GTP pyrophosphatase [Escherichia coli], encoded by yceF (b1087); inhibited by GTP, UTP, ATP; located in cytosol
- 4β-hydroxymethyl-4α-methyl-5α-cholesta-8-en-3β-ol + NADH + oxygen + H+ => 4β-formyl-4α-methyl-5α-cholesta-8-en-3β-ol + NAD+ + 2 H2O (RXN-20121)
   enzyme: 4beta-methylsterol monooxygenase [Methylococcus capsulatus], encoded by sdmA (MCA1016)
- tetrahydrogeranylgeranyl bacteriopheophytin + NADPH + H+ => bacteriopheophytin a + NADP+ (RXN-8796)
   enzyme: tetrahydrogeranylgeranyl-bacteriopheophytin reductase [Rhodospirillum rubrum], encoded by bchP (Rru_A0629)
   enzyme: tetrahydrogeranylgeranyl-bacteriopheophytin reductase [Rhodobacter capsulatus], encoded by bchP (RCAP_rcc00673)
- L-cystathionine => L-cysteine + (2Z)-2-aminobut-2-enoate (RXN-14048)
   enzyme: cystathionine γ-lyase [Rattus norvegicus], encoded by Cth (P18757); cofactors: pyridoxal 5'-phosphate; inhibited by Hg2+, trifluoroalanine (irreversible), p-chloromercuribenzoate, D,L-propargylglycine (irreversible), N-ethylmaleimide, Cd2+, Cu2+, 2-iodosobenzoate
- 4β-hydroxymethyl-4α-methyl-5α-cholest-7-en-3β-ol + NADH + oxygen + H+ => 3β-hydroxy-4α-methyl-5α-cholest-7-ene-4β-carbaldehyde + NAD+ + 2 H2O (RXN-20097)
   enzyme: 4beta-methylsterol monooxygenase [Methylococcus capsulatus], encoded by sdmA (MCA1016)
- S-benzyl-L-cysteine => 2-aminoprop-2-enoate + benzyl thiol (RXN-19559)
   enzyme: Cysteine-S-conjugate beta-lyase [Corynebacterium striatum], encoded by metC (Q64HC5)
- S-adenosyl-L-methionine + a [histone H3]-N6,N6-dimethyl-L-lysine-4 => S-adenosyl-L-homocysteine + a [histone H3] N6,N6,N6-trimethyl-L-lysine-4 + H+ (RXN-20610)
   enzyme: N-lysine methyltransferase SMYD2 [Homo sapiens], encoded by KMT3C (Q9NRG4); located in cytosol, cytoplasm, nucleus
   enzyme: Histone-lysine N-methyltransferase 2A [Homo sapiens], encoded by KMT2A (Q03164); located in nuclear lumen, cytosol, nucleus
   enzyme: Histone-lysine N-methyltransferase 2D [Homo sapiens], encoded by KMT2B (O14686); located in nuclear lumen, nucleus
   enzyme: Histone-lysine N-methyltransferase 2C [Homo sapiens], encoded by KMT2C (Q8NEZ4); located in nuclear lumen, nucleus
   enzyme: Histone-lysine N-methyltransferase 2B [Homo sapiens], encoded by KMT2D (Q9UMN6); located in nuclear lumen, nucleus
   enzyme: Histone reader KMT2E [Homo sapiens], encoded by KMT2E (Q8IZD2); located in nuclear lumen, plasma membrane (sensu Animalia), cytoplasm, nucleus
   enzyme: Histone-lysine N-methyltransferase SETD1A [Homo sapiens], encoded by KMT2F (O15047); located in nuclear lumen, nucleus
   enzyme: Histone-lysine N-methyltransferase SETD1B [Homo sapiens], encoded by KMT2G (Q9UPS6); located in nuclear lumen, cytosol, nucleus
   enzyme: Histone-lysine N-methyltransferase ASH1L [Homo sapiens], encoded by KMT2H (Q9NR48); located in Golgi apparatus, nuclear lumen, nucleus
   enzyme: Histone-lysine N-methyltransferase SMYD1 [Homo sapiens], encoded by KMT3D (Q8NB12); located in cytoplasm, nucleus
   enzyme: Histone-lysine N-methyltransferase SMYD3 [Homo sapiens], encoded by KMT3E (Q9H7B4); located in cytosol, cytoplasm, nuclear lumen, nucleus
   enzyme: Histone-lysine N-methyltransferase PRDM7 [Homo sapiens], encoded by PRDM7 (Q9NQW5); located in nucleus
   enzyme: Histone-lysine N-methyltransferase PRDM9 [Homo sapiens], encoded by PRDM9 (Q9NQV7); located in nucleus
- 4α-formyl-14α-methyl-cholesta-8-enol + oxygen + a reduced [NADPH-hemoprotein reductase] => 4α-methyl-cholesta-8,14-dienol + formate + H2O + an oxidized [NADPH-hemoprotein reductase] + H+ (RXN-21170)
   enzyme: enzyme [Nicotiana benthamiana], encoded by CYP51
   enzyme: enzyme [Solanum lycopersicum], encoded by CYP51 (K4AT09)
- (+)-dehydrodiconiferyl acid gem-diol + an electron-transfer quinone => (+)-dehydrodiconiferyl acid carboxylate + an electron-transfer quinol + H+ (RXN-17551)
   enzyme: (+)-dehydrodiconiferyl acid aldehyde dehydrogenase [Sphingobium sp. SYK-6], encoded by phcC (G2INY4); cofactors: FAD
- cocaine + ethanol <=> cocaethylene + methanol (RXN-13425)
   enzyme: cocaine:ethanol transesterase [Homo sapiens], encoded by CES1 (P23141); located in extracellular space, endoplasmic reticulum
- ATP + a [DNA ligase]-L-lysine => a [DNA ligase]-N6-(5'-adenylyl)-L-lysine + diphosphate + H+ (RXN-17917)
   enzyme: enzyme [Methanothermobacter thermautotrophicus], encoded by MthRnl (O27289)
- benzoyl-CoA + 2-phenylethanol <=> phenylethylbenzoate + coenzyme A (RXN-11265)
   enzyme: benzoyl-CoA:phenylethanol benzoyltransferase, gene not recorded (protein benzoyl-CoA:benzyl alcohol/phenylethanol benzoyltransferase)
   enzyme: enzyme [Petunia x hybrida], encoded by BPBT
- 4 1,2-benzoquinone monoimine + oxygen => 2 isophenoxazine + 2 H2O (RXN-13160)
   enzyme: Grixazone synthase [Streptomyces griseus], encoded by griF (SGR_4246)
- a 2-[(ω-methylsulfanyl)alkyl]malate <=> a 2-[(ω-methylsulfanyl)alkyl]maleate + H2O (RXN-18194)
   enzyme: 3-isopropylmalate dehydratase small subunit 2 [Arabidopsis thaliana], encoded by IPMI2 (At2g43100)
   enzyme: 3-isopropylmalate dehydratase large subunit, chloroplastic [Arabidopsis thaliana], encoded by IPMI1 (At4g13430)
- FMN-N5-oxide + NADH + H+ => FMN + NAD+ + H2O (RXN-20706)
   enzyme: Dibenzothiophene-sulfone monooxygenase [Rhodococcus sp. IGTS8], encoded by dszA (P54995)
   enzyme: Pyrimidine monooxygenase RutA [Escherichia coli], encoded by rutA (b1012)
- a 2-acyl-1-lyso-phosphatidylethanolamine + glycerophosphoglycerol => sn-glycero-3-phosphoethanolamine + a lyso-phosphatidylglycerol (RXN0-7122)
   enzyme: glycerophosphoglycerol acyltransferase [Escherichia coli], encoded by pldB (b3825); located in inner membrane (sensu Gram-negative Bacteria)
- a damaged DNA pyrimidine + H2O => a 5'-phospho-[DNA] + a [DNA]-nucleotide-3'-phosphate + 4-oxo-2-pentenal + a modified nucleobase (RXN-21250)
   enzyme: Endonuclease 8 [Escherichia coli], encoded by nei (b0714); located in cytosol
- aminopyrrolnitrin + oxygen + NAD(P)H + H+ => N-[2-chloro-6-(4-chloro-1H-pyrrol-3-yl)phenyl]hydroxylamine + NAD(P)+ + H2O (RXN-15032)
   enzyme: enzyme [Pseudomonas protegens], encoded by prnD (Q4KAM4)
- 4β-methyl-5α-cholest-7-en-3-one => 4α-methyl-5α-cholest-7-en-3-one (RXN-20094)
   enzyme: Sterol-4-alpha-carboxylate 3-dehydrogenase, decarboxylating [Homo sapiens], encoded by NSDHL (Q15738)
- pre-crRNA => crRNA (RXN0-5435)
   enzyme: CRISPR RNA processing [Escherichia coli], encoded by casA (b2760) + casB (b2759) + casC (b2758) + casD (b2757) + casE (b2756)
- a [histone H3] N6,N6-dimethyl-L-lysine-9 + 2-oxoglutarate + oxygen => a [histone H3] N6-methyl-L-lysine-9 + formaldehyde + succinate + CO2 (RXN-20629)
   enzyme: [histone H3]-N6,N6-dimethyl-L-lysine-9 demethylase [Homo sapiens], encoded by KDM7B (Q9UPP1); cofactors: Fe2+; located in nuclear membrane, nucleolus, nucleus
- (E)-4-coumaroyl-CoA + coenzyme A + H2O + NAD+ <=> H+ + 4-hydroxybenzoyl-CoA + acetyl-CoA + NADH (RXN3O-1120)
   enzyme: 4-coumaroyl-CoA deacetylase, gene not recorded
- S-adenosyl-L-methionine + a [histone H3] N6-methyl-L-lysine-36 => S-adenosyl-L-homocysteine + a [histone H3] N6,N6-dimethyl-L-lysine-36 + H+ (RXN-20607)
   enzyme: N-lysine methyltransferase SMYD2 [Homo sapiens], encoded by KMT3C (Q9NRG4); located in cytosol, cytoplasm, nucleus
   enzyme: Histone-lysine N-methyltransferase, H3 lysine-36 specific [Homo sapiens], encoded by KMT3B (Q96L73); located in nucleus
   enzyme: Histone-lysine N-methyltransferase NSD3 [Homo sapiens], encoded by NSD3 (DC28); located in nucleus
   enzyme: Histone-lysine N-methyltransferase NSD2 [Homo sapiens], encoded by NSD2 (O96028); located in cytoplasm, nucleus
   enzyme: Histone-lysine N-methyltransferase SETMAR [Homo sapiens], encoded by SETMAR (Q53H47); located in nucleolus, nucleus
- 3-phosphooxypyruvate + H2O => hydroxypyruvate + phosphate (RXN0-6562)
   enzyme: 3-phosphohydroxypyruvate phosphatase [Escherichia coli], encoded by nudL (b1813); located in cytosol
- 24-methylidenelophenol + oxygen + 2 ferrocytochrome b5 + 2 H+ => 4α-hydroxymethyl-ergosta-7,24(24^1)-dien-3β-ol + 2 ferricytochrome b5 + H2O (EC 1.14.13; RXN-11930)
   enzyme: Methylsterol monooxygenase 2-1 [Arabidopsis thaliana], encoded by SMO2-1 (At2g29390)
   enzyme: Methylsterol monooxygenase 2-2 [Arabidopsis thaliana], encoded by SMO2-2 (At1g07420)
- a [PTS enzyme I]-Nπ-phospho-L-histidine + an [HPr]-L-histidine => a [PTS enzyme I]-L-histidine + an [HPr protein]-Nπ-phospho-L-histidine (RXN-17355)
   enzyme: Phosphoenolpyruvate-protein phosphotransferase [Escherichia coli], encoded by ptsI (b2416); located in cytosol
- phosphoenolpyruvate + an [HPr]-L-histidine => an [HPr protein]-Nπ-phospho-L-histidine + pyruvate (RXN-21080)
   enzyme: PEP-dependent dihydroxyacetone kinase, phosphoryl donor subunit DhaM [Escherichia coli], encoded by dhaM (b1198); located in cytosol, membrane
   enzyme: PEP-dependent dihydroxyacetone kinase, ADP-binding subunit DhaL [Escherichia coli], encoded by dhaL (b1199); located in cytosol
   enzyme: PEP-dependent dihydroxyacetone kinase, dihydroxyacetone-binding subunit DhaK [Escherichia coli], encoded by dhaK (b1200); located in cytosol
- isocryptoxanthin + oxygen + a reduced unknown electron carrier => 4,4-dihydroxy-β,β-carotene + H2O + an oxidized unknown electron carrier (RXN-18957)
   enzyme: enzyme [Nostoc punctiforme], encoded by crtW38, crtW148 (B2IZ40)
   enzyme: Zeaxanthin 4-ketolase [Chlamydomonas reinhardtii], encoded by BKT (CHLREDRAFT_185186)
   enzyme: enzyme [Xanthophyllomyces dendrorhous], encoded by crtS (Q3HR17)
   enzyme: Beta-carotene ketolase [Haematococcus pluvialis], encoded by bkt2 (Q39982)
   enzyme: enzyme [Haematococcus pluvialis], encoded by bkt1 (O23973)
- [glycine cleavage system lipoyl-carrier protein]-L-lysine + a lipoyl-[acp] => a [glycine-cleavage complex H protein] N6-lipoyl-L-lysine + a soluble [acyl-carrier protein] + H+ (RXN0-1138)
   enzyme: lipoyl-protein ligase [Escherichia coli], encoded by lipB (b0630); located in cytosol
- a 71,71-dihydroxybacteriochlorophyllide d => a bacteriochlorophyllide f + H2O (RXN-18425)
   enzyme: Bacteriochlorophyllide c C-7(1)-hydroxylase [Chlorobaculum limnaeum], encoded by bciD (BIU88_11010)
- S-adenosyl-L-methionine + an N2-methylguanine10 in tRNA => an N2-dimethylguanine10 in tRNA + S-adenosyl-L-homocysteine + H+ (RXN-12372)
   enzyme: tRNA (N2-methylguanine10-N2)-methyltransferase [Pyrococcus abyssi], encoded by PAB1283 (PYRAB16240)
- α-hydroxyheme + oxygen + H+ => verdoheme + carbon monoxide + H2O (RXN-18342)
   enzyme: Heme oxygenase 1 [Homo sapiens], encoded by HMOX1 (P09601)
- 2-(hydroxylamino)benzoylacetate + a [PqsC protein]-S-octanoyl-L-cysteine + H+ => 2-(hydroxylamino)benzoyloctanoate + a [PqsC protein]-L-cysteine + CO2 (RXN-17713)
   enzyme: 2-heptyl-4(1H)-quinolone synthase subunit PqsB [Pseudomonas aeruginosa], encoded by pqsB (PA0997)
   enzyme: 2-heptyl-4(1H)-quinolone synthase subunit PqsC [Pseudomonas aeruginosa], encoded by pqsC (PA0998)
- pyruvate + formaldehyde + H+ <=> hydroxyacetone + CO2 (RXN-10065)
   enzyme: hydroxyacetone synthase [Methanocaldococcus jannaschii], encoded by MJ0663
- a [protein]-Nπ-phospho-L-histidine + 3-phospho-D-glycerate => a [protein]-L-histidine + 2,3-diphospho-D-glycerate (RXN-17276)
   enzyme: Bisphosphoglycerate mutase [Homo sapiens], encoded by BPGM (P07738)
   enzyme: Phosphoglycerate mutase 1 [Homo sapiens], encoded by PGAM1 (CDABP0006); located in cytosol
   enzyme: Phosphoglycerate mutase 2 [Homo sapiens], encoded by PGAM2 (P15259)
- GTP + an [RNA ligase]-L-histidine => an [RNA ligase]-Nτ-(5'-guanosyl-phosphono)-L-histidine + diphosphate (RXN-17935)
   enzyme: ATP-dependent RNA helicase DDX1 [Homo sapiens], encoded by DDX1 (Q92499)
   enzyme: tRNA splicing ligase complex subunit 3B [Homo sapiens], encoded by FAM98B (Q52LJ0)
   enzyme: tRNA-splicing ligase complex subunit RTRAF [Homo sapiens], encoded by C14orf166 (CGI-99)
   enzyme: tRNA splicing ligase complex subunit 2 [Homo sapiens], encoded by C2orf49 (Q9BVC5)
   enzyme: RNA-splicing ligase RTCB [Homo sapiens], encoded by RTCB (HSPC117)
   enzyme: tRNA splicing ligase complex subunit 1 [Homo sapiens], encoded by ZBTB8OS (Q8IWT0)
   enzyme: RNA-splicing ligase RtcB [Escherichia coli], encoded by rtcB (b3421); located in cytosol
- S-adenosyl-L-methionine + [protein]-Nω-methyl-L-arginine <=> S-adenosyl-L-homocysteine + [protein]-Nω,N'ω-dimethyl-L-arginine + H+ (RXN-16892)
   enzyme: [protein]-ω-NG-methyl-arginine N'-methyltransferase [Homo sapiens], encoded by PRMT5 (O14744); located in nuclear lumen, cytoplasm, cytosol, Golgi apparatus, nucleus
- a [histone H3]-N6-methyl-L-lysine-4 + H2O + an oxidized unknown electron carrier => a [histone H3]-L-lysine-4 + formaldehyde + a reduced unknown electron carrier (RXN66-608)
   enzyme: Lysine-specific histone demethylase 2 [Homo sapiens], encoded by KDM1B (Q8NB78); located in nucleus
   enzyme: Lysine-specific histone demethylase 1A [Homo sapiens], encoded by KDM1A (O60341); located in nuclear lumen, nucleus
- a [protein]-Nπ-phospho-L-histidine + 2-phospho-D-glycerate <=> a [protein]-L-histidine + 2,3-diphospho-D-glycerate (RXN-15510)
   enzyme: Probable 2,3-bisphosphoglycerate-independent phosphoglycerate mutase [Thermotoga maritima], encoded by apgM (TM_1774)
   enzyme: Bisphosphoglycerate mutase [Homo sapiens], encoded by BPGM (P07738)
   enzyme: Phosphoglycerate mutase 1 [Homo sapiens], encoded by PGAM1 (CDABP0006); located in cytosol
   enzyme: Phosphoglycerate mutase 2 [Homo sapiens], encoded by PGAM2 (P15259)
   enzyme: Phosphoglycerate mutase 1 [Saccharomyces cerevisiae], encoded by GPM1 (YKL152C)
   enzyme: 2,3-bisphosphoglycerate-dependent phosphoglycerate mutase [Escherichia coli], encoded by gpmA (b0755); located in cytosol
- L-serine + NADP+ => 3-oxo-L-alanine + NADPH + H+ (EC 1.1.1.276; RXN0-2201)
   enzyme: 3-hydroxy acid dehydrogenase [Escherichia coli], encoded by ydfG (b1539); located in cytosol
- ATP + a [protein]-L-serine => ADP + a [protein] L-serine phosphate + H+ (EC 2.7.11.11, 2.7.12.1; 2.7.12.1-RXN)
   enzyme: tyrosine-phosphorylation-regulated kinase [Homo sapiens], encoded by DYRK1B (Q9Y463); located in nucleus
- 4α-methyl-5α-cholesta-8,24-dien-3β-ol + 2 ferrocytochrome b5 + oxygen + 2 H+ => 4α-hydroxymethyl-5α-cholesta-8,24-dien-3β-ol + 2 ferricytochrome b5 + H2O (EC 1.14.13.72; RXN66-315)
   enzyme: 4α-methyl-zymosterol 4-hydroxylase [Homo sapiens], encoded by MSMO1 (Q15800); located in endoplasmic reticulum membrane, plasma membrane (sensu Animalia)
   enzyme: 4α-methyl-zymosterol 4-hydroxylase [Saccharomyces cerevisiae], encoded by ERG25 (YGR060W)
- a [DsrC protein] with an intramolecular disulfide bond + a reduced unknown electron carrier <=> a [DsrC protein]-dithiol + an oxidized unknown electron carrier (RXN-11924)
   enzyme: DsrC-disulfide reductase [Allochromatium vinosum], encoded by dsrK (O87901)
- L-cystine <=> 2-aminoprop-2-enoate + S-sulfanyl-L-cysteine (RXN-15128)
   enzyme: Cystine lyase CORI3 [Arabidopsis thaliana], encoded by CORI3 (At4g23600)
- all-trans-4,4'-diaponeurosporene + oxygen + a reduced unknown electron carrier => 4,4'-diaponeurosporen-1-ol + H2O + an oxidized unknown electron carrier (RXN-19152)
   enzyme: 4,4'-diaponeurosporene oxygenase [Staphylococcus aureus], encoded by crtP (NWMN_2464)
- S-adenosyl-L-methionine + an inactive [choline trimethylamine-lyase] => an activated [choline trimethylamine-lyase] + 5'-deoxyadenosine + L-methionine (RXN-16470)
   enzyme: choline trimethylamine-lyase activating enzyme [Desulfovibrio alaskensis], encoded by cutD (Dde_3281)
- a 1-hydroxymenth-8-en-2-one + NADPH + H+ + oxygen => a 7-hydroxy-4-isopropenyl-7-methyloxepan-2-one + NADP+ + H2O (EC 1.14.13.105; RXN-9414)
   enzyme: 1-hydroxy-2-oxolimonene monooxygenase, gene not recorded (protein monocyclic monoterpene ketone monooxygenase)
- a protopanaxadiol-type ginsenoside with one glucosyl residue at position 3 + H2O <=> a protopanaxadiol-type ginsenoside with no glycosidic modification at position 3 + D-glucopyranose (RXN-14619)
   enzyme: enzyme [Terrabacter ginsenosidimutans], encoded by bgpA (D2KAT1)
- S-adenosyl-L-methionine + a non-methylated ribosomal protein L11 => a methylated ribosomal protein L11 + S-adenosyl-L-homocysteine (RXN0-5419)
   enzyme: ribosomal protein L11 methyltransferase [Escherichia coli], encoded by prmA (b3259)
- ginsenoside Rh1 + H2O <=> protopanaxatriol + D-glucopyranose (RXN-14586)
   enzyme: ginsenoside Rh1 6-O-glucosidase, gene not recorded (protein ginsenosidase type IV); activated by Mg2+; inhibited by Cu2+, Fe2+
- (4S,5R)-4,5,6-trihydroxy-2-iminohexanoate + H2O + H+ => 2-dehydro-3-deoxy-D-gluconate + ammonium (RXN-15573)
   enzyme: enzyme [Pseudomonas simiae], encoded by PS417_12125 (A0A1N7U313)
- 4β-formyl-4α-methyl-5α-cholesta-8,24-dien-3β-ol + NADH + oxygen => 4β-carboxy-4α-methyl-5α-cholesta-8,24-dien-3β-ol + NAD+ + H2O (RXN-20114)
   enzyme: 4beta-methylsterol monooxygenase [Methylococcus capsulatus], encoded by sdmA (MCA1016)
- 4-hydroxytetracenomycin A2 + oxygen => tetracenomycin A2 epoxyquinone + H2O (RXN-18105)
   enzyme: Tetracenomycin A2 monooxygenase-dioxygenase [Streptomyces glaucescens], encoded by tcmG (P39888)
- S-adenosyl-L-methionine + a [histone H3]-N6-methyl-L-lysine-4 => S-adenosyl-L-homocysteine + a [histone H3]-N6,N6-dimethyl-L-lysine-4 + H+ (RXN-20604)
   enzyme: N-lysine methyltransferase SMYD2 [Homo sapiens], encoded by KMT3C (Q9NRG4); located in cytosol, cytoplasm, nucleus
   enzyme: Histone-lysine N-methyltransferase 2A [Homo sapiens], encoded by KMT2A (Q03164); located in nuclear lumen, cytosol, nucleus
   enzyme: Histone-lysine N-methyltransferase 2D [Homo sapiens], encoded by KMT2B (O14686); located in nuclear lumen, nucleus
   enzyme: Histone-lysine N-methyltransferase 2C [Homo sapiens], encoded by KMT2C (Q8NEZ4); located in nuclear lumen, nucleus
   enzyme: Histone-lysine N-methyltransferase 2B [Homo sapiens], encoded by KMT2D (Q9UMN6); located in nuclear lumen, nucleus
   enzyme: Histone reader KMT2E [Homo sapiens], encoded by KMT2E (Q8IZD2); located in nuclear lumen, plasma membrane (sensu Animalia), cytoplasm, nucleus
   enzyme: Histone-lysine N-methyltransferase SETD1A [Homo sapiens], encoded by KMT2F (O15047); located in nuclear lumen, nucleus
   enzyme: Histone-lysine N-methyltransferase SETD1B [Homo sapiens], encoded by KMT2G (Q9UPS6); located in nuclear lumen, cytosol, nucleus
   enzyme: Histone-lysine N-methyltransferase ASH1L [Homo sapiens], encoded by KMT2H (Q9NR48); located in Golgi apparatus, nuclear lumen, nucleus
   enzyme: Histone-lysine N-methyltransferase SMYD1 [Homo sapiens], encoded by KMT3D (Q8NB12); located in cytoplasm, nucleus
   enzyme: Histone-lysine N-methyltransferase SMYD3 [Homo sapiens], encoded by KMT3E (Q9H7B4); located in cytosol, cytoplasm, nuclear lumen, nucleus
   enzyme: Histone-lysine N-methyltransferase PRDM7 [Homo sapiens], encoded by PRDM7 (Q9NQW5); located in nucleus
   enzyme: Histone-lysine N-methyltransferase PRDM9 [Homo sapiens], encoded by PRDM9 (Q9NQV7); located in nucleus
